A compound

Properties:
* Formula: C17H19NO4
* Exact mass: 301.1314
* Mol weight: 301.34

Reactions:
* S-Adenosyl-L-methionine + this compound <=> S-Adenosyl-L-homocysteine + Nororientaline + H+ (R04714, EC 2.1.1.121)
* S-Adenosyl-L-methionine + Tetrahydropapaveroline <=> S-Adenosyl-L-homocysteine + this compound + H+ (R04715, EC 2.1.1.128)

The compound described above: 6-O-Methylnorlaudanosoline
KEGG compound C05203

Cross-references:
* CAS: 64710-33-4
* PubChem: 7608
* NIKKAJI: J2.754.914D
